MNXR206307: reaction in the MetaNetX namespace

Reaction: R total 2 position (MNXM1563867) + 1-Tridecanoylglycerophosphoethanolamine (C13:0 Pe) (MNXM744821) = 1,2-distearoylphosphatidylethanolamine (MNXM733922) + H2O (WATER)
Not balanced or not checked.
Compounds:
- R total 2 position (MNXM1563867; vmhM:Rtotal2), CO2*, charge -1, SMILES [*]C(=O)[O-]
- 1-Tridecanoylglycerophosphoethanolamine (C13:0 Pe) (MNXM744821; biggM:pe13_hs), C18H38NO7P, charge 0, SMILES CCCCCCCCCCCCC(=O)OCC(O)COP(=O)(O)OCCN
- 1,2-distearoylphosphatidylethanolamine (MNXM733922; chebi:47764), C41H82NO8P, charge 0, SMILES CCCCCCCCCCCCCCCCCC(=O)OCC(COP(=O)(O)OCCN)OC(=O)CCCCCCCCCCCCCCCCC
- H2O (WATER; mnx:WATER), H2O, charge 0, SMILES [H]O[H]

The same reaction in each source database:
- VMH PEDH13_HSPLA2: Water + phosphatidylethanolamine => h + R total 2 position + 1-Tridecanoylglycerophosphoethanolamine (C13:0 Pe)
